Vorinostat
Chlorocebus, Comparative Toxicogenomics Database, MeSH D000077337

Effects on cell and tissue processes:
- Vorinostat results in decreased cell population proliferation, in Kidney, Epithelial Cells, Cell Line (PMID 25824412)
